hypothetical protein (PA5219)

Organism: Pseudomonas aeruginosa PAO1
Location: Cytoplasmic Membrane
General function: transmembrane transport